Organism: Xylella fastidiosa (strain 9a5c)

Sub-pathway: L-tryptophan from chorismate
Step 2 of 5: Anthranilate phosphoribosyltransferase, gene trpD (XF_0212), UniProt Q9PGT6, EC 2.4.2.18
  N-(5-phospho-beta-D-ribosyl)anthranilate + diphosphate = 5-phospho-alpha-D-ribose 1-diphosphate + anthranilate [RHEA:11768]
  Cofactors: Mg(2+)
  Function: Catalyzes the transfer of the phosphoribosyl group of 5-phosphorylribose-1-pyrophosphate (PRPP) to anthranilate to yield N-(5'-phosphoribosyl)-anthranilate (PRA).
  Evidence for the pathway: by sequence model
Step 3 of 5: N-(5'-phosphoribosyl)anthranilate isomerase, gene trpF (XF_1374), UniProt Q9PDK5, EC 5.3.1.24
  N-(5-phospho-beta-D-ribosyl)anthranilate = 1-(2-carboxyphenylamino)-1-deoxy-D-ribulose 5-phosphate [RHEA:21540]
  Evidence for the pathway: by sequence model
Step 4 of 5: Indole-3-glycerol phosphate synthase, gene trpC (XF_0213), UniProt Q9PGT5, EC 4.1.1.48
  1-(2-carboxyphenylamino)-1-deoxy-D-ribulose 5-phosphate + H(+) = (1S,2R)-1-C-(indol-3-yl)glycerol 3-phosphate + CO2 + H2O [RHEA:23476]
  Evidence for the pathway: by sequence model
Step 5 of 5: Tryptophan synthase alpha chain, gene trpA (XF_1376), UniProt Q9PDK3, EC 4.2.1.20
  (1S,2R)-1-C-(indol-3-yl)glycerol 3-phosphate + L-serine = D-glyceraldehyde 3-phosphate + L-tryptophan + H2O [RHEA:10532]
  Function: The alpha subunit is responsible for the aldol cleavage of indoleglycerol phosphate to indole and glyceraldehyde 3-phosphate.
  Evidence for the pathway: by sequence model
Step 5 of 5: Tryptophan synthase beta chain, gene trpB (XF_1375), UniProt Q9PDK4, EC 4.2.1.20
  (1S,2R)-1-C-(indol-3-yl)glycerol 3-phosphate + L-serine = D-glyceraldehyde 3-phosphate + L-tryptophan + H2O [RHEA:10532]
  Cofactors: pyridoxal 5'-phosphate

Pathway: L-tryptophan biosynthesis (amino-acid biosynthesis) in Xylella fastidiosa (strain 9a5c).
